Curated chemical-gene interactions, Comparative Toxicogenomics Database
Organism: organism not stated

The compound results in increased activity of protein:
- ESR1, ESR2 (PMID 11403899)
- RORA, RORC (PMID 25583575)

The compound affects the activity of protein:
- ESR2 (PMID 20926581)

The compound results in decreased activity of protein:
- HSD17B1 (PMID 16023337)

Interactions in context:
- the compound promotes the reaction [ESR1 protein binds to ESR1 protein] (PMID 34848279)
- the compound promotes the reaction [ESR1 protein binds to NCOA2 protein] (PMID 23583298)
- the compound binds to and results in increased activity of ESRRA protein (PMID 16515477)
- [the compound results in increased activity of RORA protein] which results in increased expression of IL17A mRNA (PMID 25583575)
- [the compound results in increased activity of RORC protein] which results in increased expression of IL17A mRNA (PMID 25583575)
- the compound promotes the reaction [NCOA6 protein binds to PPARG protein] (PMID 30920877)

Compound: daidzein (MeSH C004742)
